Causal activity model. Organism: Saccharomyces cerevisiae S288C.

1. activity of S000029703 [GO_REF:0000015]
   occurs in: fungal-type cell wall [PMID 11916725]
   part of: cell adhesion [PMID 11916725]

Gene products: S000029703

Model: AWA1 Scer cell wall protein involved in cell adhesion